RHEA:67428: a 1,2-diacyl-sn-glycero-3-phospho-(1'-sn-glycerol) + H2O = 2-acyl-sn-glycero-3-phospho-(1'-sn-glycerol) + a fatty acid + H(+)

Left side:
- a 1,2-diacyl-sn-glycero-3-phospho-(1'-sn-glycerol) [1,2-diacyl-sn-glycero-3-phospho-(1'-sn-glycerol)(1−)]: CHEBI:64716; formula C8H12O10PR2, charge -1; SMILES *C(=O)OC[C@H](COP(=O)([O-])OC[C@@H](O)CO)OC(*)=O
- H2O [water]: CHEBI:15377; formula H2O, charge 0; SMILES O
Right side:
- 2-acyl-sn-glycero-3-phospho-(1'-sn-glycerol) [2-acyl-sn-glycero-3-phospho-(1'-sn-glycerol)(1−)]: CHEBI:76528; formula C7H13O9PR, charge -1; SMILES *C(=O)O[C@H](CO)COP(=O)([O-])OC[C@@H](O)CO
- a fatty acid [fatty acid anion]: CHEBI:28868; formula CO2R, charge -1; SMILES *C(=O)[O-]
- H(+) [hydron]: CHEBI:15378; formula H, charge 1; SMILES [H+]
Reaction SMILES (left to right): *C(=O)OC[C@H](COP(=O)([O-])OC[C@@H](O)CO)OC(*)=O.[H]O[H]>>*C(=O)O[C@H](CO)COP(=O)([O-])OC[C@@H](O)CO.*C(=O)[O-].[H+]
Status: approved, chemically balanced.
Gene Ontology function: GO:0008970 glycerophospholipid phospholipase A1 activity
Specific form of: a 1,2-diacyl-sn-glycero-3-phosphoglycerol + H2O = a 2-acyl-sn-glycero-3-phosphoglycerol + a fatty acid + H(+) (RHEA:62032); a glycerophospholipid + H2O = a 2-acyl-sn-glycero-3-phospholipid + a fatty acid + H(+) (RHEA:67424)
General form of 1 reaction(s):
- 1-hexadecanoyl-2-(9Z-octadecenoyl)-sn-glycero-3-phospho-(1'-sn-glycerol) + H2O = 2-(9Z-octadecenoyl)-sn-glycero-3-phospho-(1'-sn-glycerol) + hexadecanoate + H(+) (RHEA:74103)

Enzymes curated in Swiss-Prot (8 proteins, 5 organisms):
- Homo sapiens (Human): PLA2G15, Lysosomal phospholipase A and acyltransferase (Q8NCC3; physiological direction left-to-right; experimental; PMID:36823305); DDHD1, Phospholipase DDHD1 (Q8NEL9; physiological direction left-to-right; by similarity)
- Mus musculus (Mouse): Ddhd1, Phospholipase DDHD1 (Q80YA3; physiological direction left-to-right; experimental; PMID:30221923); Pla2g15, Lysosomal phospholipase A and acyltransferase (Q8VEB4; physiological direction left-to-right; by similarity)
- Bos taurus (Bovine): DDHD1, Phospholipase DDHD1 (O46606; physiological direction left-to-right; by similarity); PLA2G15, Lysosomal phospholipase A and acyltransferase (Q8WMP9; physiological direction left-to-right; by similarity)
- Canis lupus familiaris (Dog) (Canis familiaris): PLA2G15, Lysosomal phospholipase A and acyltransferase (Q6XPZ3; physiological direction left-to-right; by similarity)
- Rattus norvegicus (Rat): Pla2g15, Lysosomal phospholipase A and acyltransferase (Q675A5; physiological direction left-to-right; by similarity)

Literature: PMID:25014274
